Pyruvate Metabolism
Source: PathBank, through Pathway Commons. Organism: Homo sapiens.
Genes (23): ACAA2, ACACA, ACAT1, ACOT12, ACSS2, ACYP1, AKR1B1, ALDH1B1, ALDH2, DLAT, DLD, GLO1, GRHPR, HAGH, LDHA, LDHD, MDH1, ME1, PC, PCK1, PDHA1, PDHB, PKLR
Small molecules (39): (R)-S-lactoylglutathione; (R)-lactaldehyde; (R)-lactic acid; (S)-lactaldehyde; (S)-lactic acid; (S)-malic acid; 5'-acetylphosphoadenosine; ADP; ATP; Coenzyme A; GDP; GTP; NAD(+); NADH; NADP(+); NADPH; S(8)-acetyldihydrolipoamide; acetaldehyde; acetic acid; acetoacetyl-CoA; acetyl dihydrogen phosphate; acetyl-CoA; adenosine 5'-monophosphate; carbon dioxide; dihydrolipoamide; diphosphate(4-); glutathione; hydrogencarbonate; hydron; lipoamide; malonyl-CoA; methylglyoxal; oxaloacetic acid; phosphate(3-); phosphoenolpyruvic acid; phosphoric acid; propane-1,2-diol; pyruvic acid; water
Pathway Commons derived these pairs by rule from the database's reactions. Any PMIDs belong to those reactions, and may not test the pair.

Relations between its molecules:
ACAA2 catalyses a step that precedes the step catalysed by ACAT1 [PMID 676035, 3709573, 4721607, 7649996, 7775433, 7923814 and 14 more].
ACAT1 catalyses a step that precedes the step catalysed by ACAA2 [PMID 676035, 3597357, 3709573, 4062874, 4721607, 7649996 and 17 more]; ACACA [PMID 5725512, 17371050, 20952656]; ACOT12 [PMID 5725512, 17371050]; DLAT [PMID 2198287, 3174635, 5725512, 9045657, 16049940, 17371050 and 2 more].
ACOT12 catalyses a step that precedes the step catalysed by ACAT1 [PMID 5725512]; ACSS2 [PMID 6109001, 10843999, 11696000, 12623130, 15638818, 16423998 and 12 more]; DLAT.
ACSS2 catalyses a step that precedes the step catalysed by ACACA [PMID 7732023, 9099716, 10677481, 10843999, 12623130, 16854592 and 8 more]; ACOT12, PKLR.
Each of ACYP1, ALDH1B1 catalyses a step that precedes the step catalysed by ACSS2.
ALDH2 catalyses a step that precedes the step catalysed by ACSS2 [PMID 10631996, 10843999]; PC.
DLAT catalyses a step that precedes the step catalysed by ACACA, ACOT12; ACAT1 [PMID 2198287, 3174635, 5725512, 9045657, 16049940, 17371050 and 2 more].
DLD catalyses a step that precedes the step catalysed by PDHA1, PDHB.
GLO1 catalyses a step that precedes the step catalysed by GRHPR; HAGH [PMID 7684374, 8449929, 8550579, 9705294, 10508780, 15117945].
GRHPR catalyses a step that precedes the step catalysed by GLO1.
HAGH catalyses a step that precedes the step catalysed by GLO1, LDHA.
LDHA catalyses a step that precedes the step catalysed by MDH1, ME1; PC [PMID 6548474, 9927705, 15987839]; PKLR [PMID 1296212, 2440048, 3003500, 4762917, 4797019, 4822504 and 6 more].
LDHD catalyses a step that precedes the step catalysed by ME1, PC, PDHA1, PDHB.
MDH1 catalyses a step that precedes the step catalysed by LDHA; ME1 [PMID 1935931, 1993674, 2775751, 3052244, 6625603, 7757881 and 10 more]; PCK1 [PMID 2981716, 6625603, 8325643, 9933076, 13438893, 15565635 and 3 more].
ME1 catalyses a step that precedes the step catalysed by LDHA [PMID 1935931, 1993674, 1996957, 2440048, 3435492, 7757881 and 12 more]; LDHD [PMID 1993674, 11955284, 12127981]; MDH1; PC [PMID 1993674, 6548474]; PDHA1, PDHB [PMID 1993674, 12372595, 16436377]; PKLR [PMID 1296212, 1993674, 3003500, 4762917, 4797019, 4822504 and 4 more].
PC catalyses a step that precedes the step catalysed by MDH1, PCK1, PKLR.
PCK1 catalyses a step that precedes the step catalysed by MDH1; PKLR [PMID 1896471, 2040271, 2981716, 3126495, 8325643, 8967971 and 11 more].
PKLR catalyses a step that precedes the step catalysed by ACACA, ME1, PC, PCK1; LDHA [PMID 1896471, 1996957, 2040271, 2440048, 3126495, 3435492 and 12 more].
Coenzyme A is consumed under control of ACAA2, ACAT1, DLAT.
acetaldehyde is consumed under control of ALDH1B1 [PMID 18196, 4065146, 7779080, 10631996, 18983992, 18983993 and 3 more]; ALDH2 [PMID 18196, 4065146, 8512495, 8850269, 9273829, 10631996 and 17 more].
acetoacetyl-CoA is consumed under control of ACAA2, ACAT1, ACSS2.
acetyl dihydrogen phosphate is consumed under control of ACYP1.
acetyl-CoA is consumed under control of ACACA, ACOT12.
acetic acid is consumed under control of ACSS2 [PMID 10843999].
water is consumed under control of ALDH1B1, ALDH2, HAGH.
hydron is consumed under control of LDHA, MDH1, ME1.
ATP is consumed under control of ACACA, PC, PKLR.
(R)-S-lactoylglutathione is consumed under control of GLO1, HAGH.
NAD(+) is consumed under control of ALDH1B1, ALDH2, DLD, LDHA, MDH1.
Each of GTP, GDP is consumed under control of PCK1.
Each of adenosine 5'-monophosphate, diphosphate(4-), 5'-acetylphosphoadenosine is consumed under control of ACSS2.
Each of NADPH, NADP(+) is consumed under control of ME1.
carbon dioxide is consumed under control of ME1, PCK1.
ADP is consumed under control of PKLR.
glutathione is consumed under control of GLO1.
NADH is consumed under control of LDHA, MDH1.
methylglyoxal is consumed under control of GLO1 [PMID 7684374, 8449929, 9705294]; GRHPR.
(R)-lactaldehyde is consumed under control of GRHPR.
lipoamide is consumed under control of PDHA1, PDHB.
hydrogencarbonate is consumed under control of ACACA [PMID 7732023, 9099716, 10677481, 16854592, 17223360, 18455495 and 6 more]; PC [PMID 4826475, 6548474, 9585002, 9597748, 10229653, 12437512 and 4 more].
dihydrolipoamide is consumed under control of DLD [PMID 15355973].
(S)-lactaldehyde is consumed under control of AKR1B1.
oxaloacetic acid is consumed under control of MDH1, PCK1.
(S)-malic acid is consumed under control of MDH1, ME1.
pyruvic acid is consumed under control of LDHA, LDHD, ME1, PC, PDHA1, PDHB, PKLR.
(R)-lactic acid is consumed under control of LDHD.
(S)-lactic acid is consumed under control of LDHA.
phosphoenolpyruvic acid is consumed under control of PCK1, PKLR.
S(8)-acetyldihydrolipoamide is consumed under control of DLAT.
Each of Coenzyme A, S(8)-acetyldihydrolipoamide is used to produce acetyl-CoA, dihydrolipoamide.
acetaldehyde is used to produce acetic acid [PMID 224930, 10631996]; NADH, hydron.
acetoacetyl-CoA is used to produce 5'-acetylphosphoadenosine, ATP, acetaldehyde, acetyl-CoA.
acetyl dihydrogen phosphate is used to produce acetic acid.
acetyl-CoA is used to produce ADP, Coenzyme A, acetic acid, malonyl-CoA, phosphoric acid.
acetic acid is used to produce 5'-acetylphosphoadenosine.
water is used to produce (R)-lactic acid, NADH, acetic acid, glutathione, hydron.
hydron is used to produce (S)-lactic acid, (S)-malic acid, NAD(+), NADP(+).
ATP is used to produce ADP, malonyl-CoA, oxaloacetic acid, phosphate(3-), phosphoenolpyruvic acid, phosphoric acid.
(R)-S-lactoylglutathione is used to produce (R)-lactic acid, glutathione, hydron, methylglyoxal.
NAD(+) is used to produce NADH, acetic acid, hydron, lipoamide, oxaloacetic acid, pyruvic acid.
GTP is used to produce carbon dioxide, phosphoenolpyruvic acid; GDP [PMID 8774883, 11604548, 15780592, 17097148, 17604717, 18466115 and 2 more].
Each of adenosine 5'-monophosphate, diphosphate(4-) is used to produce 5'-acetylphosphoadenosine, ATP, acetaldehyde.
NADPH is used to produce (S)-malic acid, NADP(+).
carbon dioxide is used to produce (S)-malic acid, GTP, NADP(+), oxaloacetic acid.
ADP is used to produce ATP, pyruvic acid.
glutathione is used to produce (R)-S-lactoylglutathione.
NADH is used to produce (S)-lactic acid, (S)-malic acid, NAD(+).
methylglyoxal is used to produce (R)-S-lactoylglutathione; (R)-lactaldehyde [PMID 2296157, 9823300, 12071861, 15987839].
(R)-lactaldehyde is used to produce methylglyoxal [PMID 2296157, 15987839].
lipoamide is used to produce S(8)-acetyldihydrolipoamide.
hydrogencarbonate is used to produce ADP, malonyl-CoA, oxaloacetic acid, phosphate(3-), phosphoric acid.
GDP is used to produce GTP [PMID 9853756, 11752597, 17084085]; oxaloacetic acid.
dihydrolipoamide is used to produce NADH, hydron; lipoamide [PMID 15355973].
NADP(+) is used to produce NADPH, carbon dioxide, hydron, pyruvic acid.
(S)-lactaldehyde is used to produce propane-1,2-diol.
oxaloacetic acid is used to produce (S)-malic acid, GDP, NAD(+), carbon dioxide, phosphoenolpyruvic acid.
(S)-malic acid is used to produce NADH, NADPH, carbon dioxide, hydron, oxaloacetic acid, pyruvic acid.
pyruvic acid is used to produce (R)-lactic acid, (S)-lactic acid, (S)-malic acid, ADP, NAD(+), NADP(+), S(8)-acetyldihydrolipoamide, oxaloacetic acid, phosphate(3-), phosphoenolpyruvic acid.
5'-acetylphosphoadenosine is used to produce ATP, acetic acid.
(R)-lactic acid is used to produce pyruvic acid.
(S)-lactic acid is used to produce NADH, hydron, pyruvic acid.
phosphoenolpyruvic acid is used to produce ATP, GTP, oxaloacetic acid, pyruvic acid.
Each of ACAA2, ACAT1 controls production of acetyl-CoA.
ACACA controls production of ADP, malonyl-CoA, phosphoric acid.
ACOT12 controls production of Coenzyme A, acetic acid.
ACSS2 controls production of 5'-acetylphosphoadenosine, ATP, acetaldehyde, acetic acid.
ACYP1 controls production of acetic acid.
AKR1B1 controls production of propane-1,2-diol.
Each of ALDH1B1, ALDH2 controls production of NADH, acetic acid, hydron.
DLAT controls production of acetyl-CoA, dihydrolipoamide.
DLD controls production of NADH, hydron; lipoamide [PMID 15355973].
GLO1 controls production of (R)-S-lactoylglutathione, glutathione, methylglyoxal.
GRHPR controls production of (R)-lactaldehyde, methylglyoxal.
HAGH controls production of (R)-lactic acid, glutathione, hydron.
LDHA controls production of (S)-lactic acid, NAD(+), NADH, hydron, pyruvic acid.
LDHD controls production of (R)-lactic acid, pyruvic acid.
MDH1 controls production of (S)-malic acid, NAD(+), NADH, hydron, oxaloacetic acid.
ME1 controls production of (S)-malic acid, NADP(+), NADPH, carbon dioxide, hydron, pyruvic acid.
PC controls production of ADP, oxaloacetic acid, phosphate(3-).
PCK1 controls production of GDP, GTP, carbon dioxide, oxaloacetic acid, phosphoenolpyruvic acid.
Each of PDHA1, PDHB controls production of S(8)-acetyldihydrolipoamide.
PKLR controls production of ADP, ATP, phosphoenolpyruvic acid, pyruvic acid.
Coenzyme A reacts with S(8)-acetyldihydrolipoamide, acetoacetyl-CoA.
acetaldehyde reacts with NAD(+), water.
acetoacetyl-CoA reacts with adenosine 5'-monophosphate, diphosphate(4-).
acetyl-CoA reacts with ATP, hydrogencarbonate.
water reacts with (R)-S-lactoylglutathione, NAD(+).
hydron reacts with NADPH [PMID 11514595, 15972824]; NADH, carbon dioxide, oxaloacetic acid, pyruvic acid.
ATP reacts with hydrogencarbonate, pyruvic acid.
NAD(+) reacts with (S)-lactic acid, (S)-malic acid, dihydrolipoamide.
GTP reacts with oxaloacetic acid.
adenosine 5'-monophosphate reacts with diphosphate(4-).
NADPH reacts with carbon dioxide, pyruvic acid.
carbon dioxide reacts with GDP, phosphoenolpyruvic acid, pyruvic acid.
Each of ADP, GDP reacts with phosphoenolpyruvic acid.
glutathione reacts with methylglyoxal.
NADH reacts with oxaloacetic acid, pyruvic acid.
Each of lipoamide, hydrogencarbonate reacts with pyruvic acid.
NADP(+) reacts with (S)-malic acid.
diphosphate(4-) reacts with 5'-acetylphosphoadenosine.
Found in complexes with one another: PDHA1, PDHB [PMID 11752427, 11795479, 14681455, 19081061, 19240034, 24534072 and 1 more].